MNXR131711: protein-tyrosine-phosphatase

Reaction: L-Phosphotyrosine + H2O = 2 H(+) + L-tyrosine + phosphate
Mass and charge balanced.
Compounds:
- L-Phosphotyrosine (MNXM168169; sabiorkM:28318), C9H12NO6P, charge 0, SMILES O=C(O)[C@H](CC1=CC=C(O)C=C1)NP(=O)(O)O
- H2O (WATER; mnx:WATER), H2O, charge 0, SMILES [H]O[H]
- H(+) (MNXM1; mnx:PROTON), H, charge 1, SMILES [H+]
- L-tyrosine (MNXM76; chebi:58315), C9H11NO3, charge 0, SMILES [NH3+][C@@H](CC1=CC=C(O)C=C1)C(=O)[O-]
- phosphate (MNXM9; chebi:43474), HO4P, charge -2, SMILES [H]OP(=O)([O-])[O-]
EC numbers: 3.1.3.48 (protein-tyrosine-phosphatase)

The same reaction in each source database:
- SABIO-RK 13055: H2O + L-Phosphotyrosine = Phosphate + L-Tyrosine
